Regulation of immune responses and tolerance: the microRNA perspective
Regulation of immune responses and tolerance: the microRNA perspective. Chang-Zheng Chen, et al. Immunol Rev. ;253(1):112-128. PMC3684622, F4

(A) miRNAs as negative feedback to dampen the expression of multiple positive signaling molecules. (B) miRNAs as a positive feedback to dampen a single negative signaling molecule. (C) miRNAs as a negative tuner of immune signaling by controlling the expression of multiple negative signaling molecules. (D) Effects of miRNA control on the strength and threshold of immune signaling. A1, A2, and An represent positive signaling molecules in the pathway (i.e. the positive kinases). B1, B2, and Bn represent negative signaling molecules in the pathway (i.e. the phosphatases that inactive positive kinases).
